MNXR113116: 15-cis-phytoene:acceptor oxidoreductase (3,4-didehydrolycopene-forming)

Reaction: 5 Reduced acceptor + all-trans-3,4-didehydrolycopene = 15-cis-phytoene + 5 Acceptor
Not balanced or not checked.
Compounds:
- Reduced acceptor (MNXM1102419; keggC:C00030)
- all-trans-3,4-didehydrolycopene (MNXM2500; chebi:62474), C40H54, charge 0, SMILES CC(C)=C/C=C/C(C)=C/C=C/C(C)=C/C=C/C(C)=C/C=C/C=C(C)/C=C/C=C(C)/C=C/C=C(\C)CCC=C(C)C
- 15-cis-phytoene (MNXM1370262; chebi:27787), C40H64, charge 0, SMILES CC(C)=CCC/C(C)=C/CC/C(C)=C/CC/C(C)=C/C=C\C=C(/C)CC/C=C(\C)CC/C=C(\C)CCC=C(C)C
- Acceptor (MNXM8975; keggC:C00028)
EC numbers: 1.3.99.30 (phytoene desaturase (3,4-didehydrolycopene-forming))

The same reaction in each source database:
- KEGG R09703 (15-cis-phytoene:acceptor oxidoreductase (3,4-didehydrolycopene-forming)): 15-cis-Phytoene + 5 Acceptor <=> 3,4-Dehydrolycopene + 5 Reduced acceptor
